Pathway: 7,8-dihydroneopterin triphosphate biosynthesis
Organism: Escherichia coli O127:H6 (strain E2348/69 / EPEC)

Class: Cofactor biosynthesis

Sub-pathway: 7,8-dihydroneopterin triphosphate from GTP
Step 1 of 1: GTP cyclohydrolase 1, gene folE (E2348C_2299), UniProt B7UFG9, EC 3.5.4.16
  GTP + H2O = 7,8-dihydroneopterin 3'-triphosphate + formate + H(+) [RHEA:17473]
  Evidence for the pathway: by sequence model
